A biochemical reaction

Equation:
Echinenone + 2 Reduced ferredoxin + H+ + Oxygen <=> 3-Hydroxyechinenone + 2 Oxidized ferredoxin + H2O

Compounds:
H2O (C00001, H2O)
Oxygen (C00007, O2)
H+ (C00080, H)
Reduced ferredoxin (C00138)
Oxidized ferredoxin (C00139)
Echinenone (C08592, C40H54O)
3-Hydroxyechinenone (C15966, C40H54O2)

Substrate-product pairs:
Echinenone / 3-Hydroxyechinenone (RC00704)

Pathways:
Carotenoid biosynthesis (map00906)
Biosynthesis of secondary metabolites (map01110)

Name of this reaction: echinenone,reduced ferredoxin [iron-sulfur] cluster:oxygen 3-oxidoreductase
KEGG reaction R07562

Enzymes:
beta-carotene 3-hydroxylase (EC 1.14.15.24)

Orthologs:
beta-carotene 3-hydroxylase (crtZ, K15746): Arabidopsis BETA-OHASE_1, BETA-OHASE_2
beta-carotene 4-ketolase/3-hydroxylase (CRTS, ASY, K23037)

Comment:
beta-carotene hydroxylase(crtZ)
